Organism: Bos taurus
Type: enzyme
General function: Involved in hydrolase activity, acting on carbon-nitrog

Associated metabolites
Zinc

Protein: APOBEC3F (gene APOBEC3F, UniProt A0FDH2, BMDBP02441)